Text mining of the figure suggests these Homo sapiens genes: BIN2, TF, EBF1, EBF2

Caption: The KEGG pathway of hormone signal transduction (The pathway map without coloring is the original version that is manually drawn by in-house software called KegSketch. The other pathway maps with coloring are all computationally generated as summarized below). • Reference pathway: this is the original version; white boxes are hyperlinked to KO, ENZYME, and REACTION entries in metabolic pathways; they are hyperlinked to KO entries in non-metabolic pathways. • Reference pathway (KO): blue boxes are hyperlinked to KO entries that are selected from the original version. • Reference pathway (EC): blue boxes are hyperlinked to ENZYME entries that are selected from the original version. • Reference pathway (Reaction): blue boxes are hyperlinked to REACTION entries that are selected from the original version. • Organism-specific pathway: green boxes are hyperlinked to GENES entries by converting K numbers (KO identifiers) to gene identifiers in the reference pathway, indicating the presence of genes in the genome and also the completeness of the pathway
Paper: Genome-wide association mapping and genomic prediction for pre‑harvest sprouting resistance, low α-amylase and seed color in Iranian bread wheat. Ehsan Rabieyan, et al. BMC Plant Biol. 2022;22:300. PMC9204952, F9
Pathway figure: Genome-wide association mapping and genomic prediction for pre‑harvest sprouting resistance, low Alpha-amylase and seed color in Iranian bread wheat
